Caption: Proposed Correa pathway of pathological events and dietary influence on in gastric cancer progression. In well-differentiated, intestinal-type gastric cancer, histopathological studies indicated that chronic H. pylori infection progresses over decades through stages of chronic gastritis, atrophy, intestinal metaplasia, dysplasia, and cancer (Correa, 1991). The development of cancer has been attributed to alterations in DNA caused by chronic inflammation, recruitment and engraftment of bone marrow–derived cells, an imbalance between epithelial cell proliferation and apoptosis, and, in a milieu of atrophy and achlorhydria, gastric colonization by enteric bacteria with nitrate reductase activity, which facilitates the formation of carcinogenic nitrosamines. Corpus-predominant atrophy, or the loss of specialized glandular cell types such as parietal and chief cells, appears to be the critical initiating step in the progression toward cancer. (Modified from ())
Paper: Dietary Factors Modulate Helicobacter-Associated Gastric Cancer in Rodent Models. James G. Fox, et al. Toxicol Pathol. ;42(1):162-181. PMC4023487, F2
Pathway figure: Proposed Correa pathway of pathological events and dietary influence on in gastric cancer progression
